MNXR198691: RXN0-1683.ce.maizeexp.ALPHA-D-GALACTOSE_ALPHA-D-GALACTOSE

Reaction: alpha-D-galactose (MNXM1364486) [side 1] = alpha-D-galactose (MNXM1364486) [side 2]
Mass and charge balanced. Transport between compartments.

The same reaction in each source database:
- ModelSEED rxn28569 (RXN0-1683.ce.maizeexp.ALPHA-D-GALACTOSE_ALPHA-D-GALACTOSE): alpha-D-Galactose [outside] = alpha-D-Galactose [inside]
- ModelSEED rxn38734 (TRANS-RXNBWI-115506.cd.maizeexp.ALPHA-D-GALACTOSE_ALPHA-D-GALACTOSE): alpha-D-Galactose [inside] = alpha-D-Galactose [outside]
- VMH GALt1r: D-Galactose [extracellular] => D-Galactose [cytosol]
- VMH GALt1rpp: D-Galactose [periplasm] => D-Galactose [cytosol]
- VMH GALtex: D-Galactose [extracellular] => D-Galactose [periplasm]
- VMH GALtly: D-Galactose [lysosome] => D-Galactose [cytosol]
